A lipid-related gene of Macaca mulatta (LIPID MAPS Proteome Database).

KEGG pathways: Calcium signaling pathway; Neuroactive ligand-receptor interaction
GO function: leukotriene B4 receptor activity (IEA)
GO process: keratinocyte migration (IEA)
GO component: integral component of membrane (IEA)
Domains: G protein-coupled receptor, rhodopsin-like; GPCR, rhodopsin-like, 7TM; Leukotriene B4 receptor; Leukotriene B4 type 2 receptor

The entry described above is LTB4R2, leukotriene B4 receptor 2 (Macaca mulatta).